# SCRIB-GIT1-ARHGEF7-PAK2 complex

Organism: Homo sapiens
Source: CORUM
Cell line: T47D human breast cancer cells
Purification: coimmunoprecipitation
Reference: PMID 18716323

The data demonstrate that the HRG (heregulin b1, a growth factor triggering cell motility)-dependent migration of T47D cells is controlled by the ability of Scrib to interact with the beta-PIX-PAK complex.Scrib interacts with the beta-PIX-PAK protein complex and is required for the retention of the protein complex at the leading edge of migratory cells.

Subunits (5):
- ARHGEF7 (Rho guanine nucleotide exchange factor 7): Rho guanine nucleotide exchange factor 7
- GIT1 (GIT ArfGAP 1): ARF GTPase-activating protein GIT1
- PAK1 (p21 (RAC1) activated kinase 1): Serine/threonine-protein kinase PAK 1
- PAK2 (p21 (RAC1) activated kinase 2): Serine/threonine-protein kinase PAK 2
- SCRIB (scribble planar cell polarity protein): Protein scribble homolog

Functions: establishment or maintenance of cell polarity; cell migration; cell leading edge
